Curated chemical-gene interactions, Comparative Toxicogenomics Database
Organism: organism not stated

Interactions in context:
- the compound binds to and results in decreased activity of HTR6 protein (PMID 14610520)

Compound: Ro 65-7199 (MeSH C488333)
